Reactions recorded in HMDB (Homo sapiens)

N-(3-amino-2-hydroxypropyl)-N-{4-[(3-aminopropyl)amino]butyl}-3-(4-hydroxy-3,5-dimethoxyphenyl)prop-2-enamide = 6-(4-{2-[(3-amino-2-hydroxypropyl)({4-[(3-aminopropyl)amino]butyl})carbamoyl]eth-1-en-1-yl}-2,6-dimethoxyphenoxy)-3,4,5-trihydroxyoxane-2-carboxylic acid
N-(3-amino-2-hydroxypropyl)-N-{4-[(3-aminopropyl)amino]butyl}-3-(4-hydroxy-3,5-dimethoxyphenyl)prop-2-enamide = (4-{2-[(3-amino-2-hydroxypropyl)({4-[(3-aminopropyl)amino]butyl})carbamoyl]eth-1-en-1-yl}-2,6-dimethoxyphenyl)oxidanesulfonic acid
N-(3-amino-2-hydroxypropyl)-N-{4-[(3-aminopropyl)amino]butyl}-3-(4-hydroxy-3,5-dimethoxyphenyl)prop-2-enamide = {[1-amino-3-(N-{4-[(3-aminopropyl)amino]butyl}-3-(4-hydroxy-3,5-dimethoxyphenyl)prop-2-enamido)propan-2-yl]oxy}sulfonic acid
(2Z)-N-(3-aminopropyl)-N-{4-[(3-aminopropyl)amino]butyl}-2-hydroxy-3-(4-hydroxy-3,5-dimethoxyphenyl)prop-2-enamide = 6-{4-[(1Z)-2-[(3-aminopropyl)({4-[(3-aminopropyl)amino]butyl})carbamoyl]-2-hydroxyeth-1-en-1-yl]-2,6-dimethoxyphenoxy}-3,4,5-trihydroxyoxane-2-carboxylic acid
(2Z)-N-(3-aminopropyl)-N-{4-[(3-aminopropyl)amino]butyl}-2-hydroxy-3-(4-hydroxy-3,5-dimethoxyphenyl)prop-2-enamide = (4-{2-[(3-aminopropyl)({4-[(3-aminopropyl)amino]butyl})carbamoyl]-2-hydroxyeth-1-en-1-yl}-2,6-dimethoxyphenyl)oxidanesulfonic acid
N-(3-aminopropyl)-N-{4-[(3-aminopropyl)amino]butyl}-3-(3,4-dihydroxy-5-methoxyphenyl)prop-2-enamide = 6-(4-{2-[(3-aminopropyl)({4-[(3-aminopropyl)amino]butyl})carbamoyl]eth-1-en-1-yl}-2-hydroxy-6-methoxyphenoxy)-3,4,5-trihydroxyoxane-2-carboxylic acid
N-(3-aminopropyl)-N-{4-[(3-aminopropyl)amino]butyl}-3-(3,4-dihydroxy-5-methoxyphenyl)prop-2-enamide = 6-(5-{2-[(3-aminopropyl)({4-[(3-aminopropyl)amino]butyl})carbamoyl]eth-1-en-1-yl}-2-hydroxy-3-methoxyphenoxy)-3,4,5-trihydroxyoxane-2-carboxylic acid
N-(3-aminopropyl)-N-{4-[(3-aminopropyl)amino]butyl}-3-(2,4-dihydroxy-3,5-dimethoxyphenyl)prop-2-enamide = 6-(6-{2-[(3-aminopropyl)({4-[(3-aminopropyl)amino]butyl})carbamoyl]eth-1-en-1-yl}-3-hydroxy-2,4-dimethoxyphenoxy)-3,4,5-trihydroxyoxane-2-carboxylic acid
N-(3-aminopropyl)-N-{4-[(3-aminopropyl)amino]butyl}-3-(2,4-dihydroxy-3,5-dimethoxyphenyl)prop-2-enamide = 6-(4-{2-[(3-aminopropyl)({4-[(3-aminopropyl)amino]butyl})carbamoyl]eth-1-en-1-yl}-3-hydroxy-2,6-dimethoxyphenoxy)-3,4,5-trihydroxyoxane-2-carboxylic acid
N-(3-aminopropyl)-N-{4-[(3-aminopropyl)amino]butyl}-3-(4-hydroxy-3,5-dimethoxyphenyl)oxirane-2-carboxamide = 6-(4-{3-[(3-aminopropyl)({4-[(3-aminopropyl)amino]butyl})carbamoyl]oxiran-2-yl}-2,6-dimethoxyphenoxy)-3,4,5-trihydroxyoxane-2-carboxylic acid
N-(3-aminopropyl)-N-{4-[(3-aminopropyl)amino]butyl}-3-(4-hydroxy-3,5-dimethoxyphenyl)oxirane-2-carboxamide = 2-amino-4-{[2-({1-[(3-aminopropyl)({4-[(3-aminopropyl)amino]butyl})carbamoyl]-2-hydroxy-2-(4-hydroxy-3,5-dimethoxyphenyl)ethyl}sulfanyl)-1-[(carboxymethyl)-C-hydroxycarbonimidoyl]ethyl]-C-hydroxycarbonimidoyl}butanoic acid
N-(3-aminopropyl)-N-{4-[(3-aminopropyl)amino]butyl}-3-(4-hydroxy-3,5-dimethoxyphenyl)oxirane-2-carboxamide = 2-amino-4-{[2-({2-[(3-aminopropyl)({4-[(3-aminopropyl)amino]butyl})carbamoyl]-2-hydroxy-1-(4-hydroxy-3,5-dimethoxyphenyl)ethyl}sulfanyl)-1-[(carboxymethyl)-C-hydroxycarbonimidoyl]ethyl]-C-hydroxycarbonimidoyl}butanoic acid
N-(3-aminopropyl)-N-{4-[(3-aminopropyl)amino]butyl}-3-(1-hydroxy-3,5-dimethoxy-4-oxocyclohexa-2,5-dien-1-yl)prop-2-enamide = 6-[(1-{2-[(3-aminopropyl)({4-[(3-aminopropyl)amino]butyl})carbamoyl]eth-1-en-1-yl}-3,5-dimethoxy-4-oxocyclohexa-2,5-dien-1-yl)oxy]-3,4,5-trihydroxyoxane-2-carboxylic acid
N-{4-[(3-amino-2-hydroxypropyl)amino]butyl}-N-(3-aminopropyl)-3-(4-hydroxy-3,5-dimethoxyphenyl)propanamide = 6-{4-[2-({4-[(3-amino-2-hydroxypropyl)amino]butyl}(3-aminopropyl)carbamoyl)ethyl]-2,6-dimethoxyphenoxy}-3,4,5-trihydroxyoxane-2-carboxylic acid
N-{4-[(3-amino-2-hydroxypropyl)amino]butyl}-N-(3-aminopropyl)-3-(4-hydroxy-3,5-dimethoxyphenyl)propanamide = {4-[2-({4-[(3-amino-2-hydroxypropyl)amino]butyl}(3-aminopropyl)carbamoyl)ethyl]-2,6-dimethoxyphenyl}oxidanesulfonic acid
N-{4-[(3-amino-2-hydroxypropyl)amino]butyl}-N-(3-aminopropyl)-3-(4-hydroxy-3,5-dimethoxyphenyl)propanamide = {[1-amino-3-({4-[N-(3-aminopropyl)-3-(4-hydroxy-3,5-dimethoxyphenyl)propanamido]butyl}amino)propan-2-yl]oxy}sulfonic acid
N-(3-aminopropyl)-N-{4-[(3-aminopropyl)amino]-3-hydroxybutyl}-3-(4-hydroxy-3,5-dimethoxyphenyl)propanamide = 6-(4-{2-[(3-aminopropyl)({4-[(3-aminopropyl)amino]-3-hydroxybutyl})carbamoyl]ethyl}-2,6-dimethoxyphenoxy)-3,4,5-trihydroxyoxane-2-carboxylic acid
N-(3-aminopropyl)-N-{4-[(3-aminopropyl)amino]-3-hydroxybutyl}-3-(4-hydroxy-3,5-dimethoxyphenyl)propanamide = (4-{2-[(3-aminopropyl)({4-[(3-aminopropyl)amino]-3-hydroxybutyl})carbamoyl]ethyl}-2,6-dimethoxyphenyl)oxidanesulfonic acid
N-(3-aminopropyl)-N-{4-[(3-aminopropyl)amino]-3-hydroxybutyl}-3-(4-hydroxy-3,5-dimethoxyphenyl)propanamide = ({4-[N-(3-aminopropyl)-3-(4-hydroxy-3,5-dimethoxyphenyl)propanamido]-1-[(3-aminopropyl)amino]butan-2-yl}oxy)sulfonic acid
N-(3-aminopropyl)-N-{4-[(3-aminopropyl)amino]-2-hydroxybutyl}-3-(4-hydroxy-3,5-dimethoxyphenyl)propanamide = 6-(4-{2-[(3-aminopropyl)({4-[(3-aminopropyl)amino]-2-hydroxybutyl})carbamoyl]ethyl}-2,6-dimethoxyphenoxy)-3,4,5-trihydroxyoxane-2-carboxylic acid
N-(3-aminopropyl)-N-{4-[(3-aminopropyl)amino]-2-hydroxybutyl}-3-(4-hydroxy-3,5-dimethoxyphenyl)propanamide = (4-{2-[(3-aminopropyl)({4-[(3-aminopropyl)amino]-2-hydroxybutyl})carbamoyl]ethyl}-2,6-dimethoxyphenyl)oxidanesulfonic acid
N-(3-aminopropyl)-N-{4-[(3-aminopropyl)amino]-2-hydroxybutyl}-3-(4-hydroxy-3,5-dimethoxyphenyl)propanamide = ({1-[N-(3-aminopropyl)-3-(4-hydroxy-3,5-dimethoxyphenyl)propanamido]-4-[(3-aminopropyl)amino]butan-2-yl}oxy)sulfonic acid
N-(3-amino-2-hydroxypropyl)-N-{4-[(3-aminopropyl)amino]butyl}-3-(4-hydroxy-3,5-dimethoxyphenyl)propanamide = 6-(4-{2-[(3-amino-2-hydroxypropyl)({4-[(3-aminopropyl)amino]butyl})carbamoyl]ethyl}-2,6-dimethoxyphenoxy)-3,4,5-trihydroxyoxane-2-carboxylic acid
N-(3-amino-2-hydroxypropyl)-N-{4-[(3-aminopropyl)amino]butyl}-3-(4-hydroxy-3,5-dimethoxyphenyl)propanamide = (4-{2-[(3-amino-2-hydroxypropyl)({4-[(3-aminopropyl)amino]butyl})carbamoyl]ethyl}-2,6-dimethoxyphenyl)oxidanesulfonic acid
N-(3-amino-2-hydroxypropyl)-N-{4-[(3-aminopropyl)amino]butyl}-3-(4-hydroxy-3,5-dimethoxyphenyl)propanamide = {[1-amino-3-(N-{4-[(3-aminopropyl)amino]butyl}-3-(4-hydroxy-3,5-dimethoxyphenyl)propanamido)propan-2-yl]oxy}sulfonic acid
N-(3-aminopropyl)-N-{4-[(3-aminopropyl)amino]butyl}-3-hydroxy-3-(4-hydroxy-3,5-dimethoxyphenyl)propanamide = 6-(4-{2-[(3-aminopropyl)({4-[(3-aminopropyl)amino]butyl})carbamoyl]-1-hydroxyethyl}-2,6-dimethoxyphenoxy)-3,4,5-trihydroxyoxane-2-carboxylic acid
N-(3-aminopropyl)-N-{4-[(3-aminopropyl)amino]butyl}-3-hydroxy-3-(4-hydroxy-3,5-dimethoxyphenyl)propanamide = (4-{2-[(3-aminopropyl)({4-[(3-aminopropyl)amino]butyl})carbamoyl]-1-hydroxyethyl}-2,6-dimethoxyphenyl)oxidanesulfonic acid
N-(3-aminopropyl)-N-{4-[(3-aminopropyl)amino]butyl}-2-hydroxy-3-(4-hydroxy-3,5-dimethoxyphenyl)propanamide = 6-(4-{2-[(3-aminopropyl)({4-[(3-aminopropyl)amino]butyl})carbamoyl]-2-hydroxyethyl}-2,6-dimethoxyphenoxy)-3,4,5-trihydroxyoxane-2-carboxylic acid
N-(3-aminopropyl)-N-{4-[(3-aminopropyl)amino]butyl}-2-hydroxy-3-(4-hydroxy-3,5-dimethoxyphenyl)propanamide = (4-{2-[(3-aminopropyl)({4-[(3-aminopropyl)amino]butyl})carbamoyl]-2-hydroxyethyl}-2,6-dimethoxyphenyl)oxidanesulfonic acid
N-(3-aminopropyl)-N-{4-[(3-aminopropyl)amino]butyl}-3-(3,4-dihydroxy-5-methoxyphenyl)propanamide = 6-(4-{2-[(3-aminopropyl)({4-[(3-aminopropyl)amino]butyl})carbamoyl]ethyl}-2-hydroxy-6-methoxyphenoxy)-3,4,5-trihydroxyoxane-2-carboxylic acid
N-(3-aminopropyl)-N-{4-[(3-aminopropyl)amino]butyl}-3-(3,4-dihydroxy-5-methoxyphenyl)propanamide = 6-(5-{2-[(3-aminopropyl)({4-[(3-aminopropyl)amino]butyl})carbamoyl]ethyl}-2-hydroxy-3-methoxyphenoxy)-3,4,5-trihydroxyoxane-2-carboxylic acid
N-(3-aminopropyl)-N-{4-[(3-aminopropyl)amino]butyl}-3-(1-hydroxy-3,5-dimethoxy-4-oxocyclohexa-2,5-dien-1-yl)propanamide = 6-[(1-{2-[(3-aminopropyl)({4-[(3-aminopropyl)amino]butyl})carbamoyl]ethyl}-3,5-dimethoxy-4-oxocyclohexa-2,5-dien-1-yl)oxy]-3,4,5-trihydroxyoxane-2-carboxylic acid
5-hydroxy-6-[(2E)-4-hydroxy-3-methylbut-2-en-1-yl]-8,8-dimethyl-2H,8H-pyrano[2,3-h]chromen-2-one = 3,4,5-trihydroxy-6-({6-[(2E)-4-hydroxy-3-methylbut-2-en-1-yl]-8,8-dimethyl-2-oxo-2H,8H-pyrano[2,3-h]chromen-5-yl}oxy)oxane-2-carboxylic acid
5-hydroxy-6-(4-hydroxy-3-methylbut-2-en-1-yl)-8,8-dimethyl-2H,8H-pyrano[2,3-h]chromen-2-one = 3,4,5-trihydroxy-6-{[6-(4-hydroxy-3-methylbut-2-en-1-yl)-8,8-dimethyl-2-oxo-2H,8H-pyrano[2,3-h]chromen-5-yl]oxy}oxane-2-carboxylic acid
6-[(3,3-dimethyloxiran-2-yl)methyl]-5-hydroxy-8,8-dimethyl-2H,8H-pyrano[2,3-h]chromen-2-one = 6-({6-[(3,3-dimethyloxiran-2-yl)methyl]-8,8-dimethyl-2-oxo-2H,8H-pyrano[2,3-h]chromen-5-yl}oxy)-3,4,5-trihydroxyoxane-2-carboxylic acid
6-[(3,3-dimethyloxiran-2-yl)methyl]-5-hydroxy-8,8-dimethyl-2H,8H-pyrano[2,3-h]chromen-2-one = 2-amino-4-({1-[(carboxymethyl)-C-hydroxycarbonimidoyl]-2-[(3-hydroxy-1-{5-hydroxy-8,8-dimethyl-2-oxo-2H,8H-pyrano[2,3-h]chromen-6-yl}-3-methylbutan-2-yl)sulfanyl]ethyl}-C-hydroxycarbonimidoyl)butanoic acid
6-[(3,3-dimethyloxiran-2-yl)methyl]-5-hydroxy-8,8-dimethyl-2H,8H-pyrano[2,3-h]chromen-2-one = 2-amino-4-({1-[(carboxymethyl)-C-hydroxycarbonimidoyl]-2-[(3-hydroxy-4-{5-hydroxy-8,8-dimethyl-2-oxo-2H,8H-pyrano[2,3-h]chromen-6-yl}-2-methylbutan-2-yl)sulfanyl]ethyl}-C-hydroxycarbonimidoyl)butanoic acid
8-hydroxy-12,12-dimethyl-9-(3-methylbut-2-en-1-yl)-3,11,14-trioxatetracyclo[8.5.0.0²,⁷.0¹³,¹⁵]pentadeca-1,5,7,9-tetraen-4-one = 6-{[12,12-dimethyl-9-(3-methylbut-2-en-1-yl)-4-oxo-3,11,14-trioxatetracyclo[8.5.0.0²,⁷.0¹³,¹⁵]pentadeca-1,5,7,9-tetraen-8-yl]oxy}-3,4,5-trihydroxyoxane-2-carboxylic acid
8-hydroxy-12,12-dimethyl-9-(3-methylbut-2-en-1-yl)-3,11,14-trioxatetracyclo[8.5.0.0²,⁷.0¹³,¹⁵]pentadeca-1,5,7,9-tetraen-4-one = 2-amino-4-({1-[(carboxymethyl)-C-hydroxycarbonimidoyl]-2-{[5,9-dihydroxy-8,8-dimethyl-6-(3-methylbut-2-en-1-yl)-2-oxo-2H,8H,9H,10H-pyrano[2,3-h]chromen-10-yl]sulfanyl}ethyl}-C-hydroxycarbonimidoyl)butanoic acid
8-hydroxy-12,12-dimethyl-9-(3-methylbut-2-en-1-yl)-3,11,14-trioxatetracyclo[8.5.0.0²,⁷.0¹³,¹⁵]pentadeca-1,5,7,9-tetraen-4-one = 2-amino-4-({1-[(carboxymethyl)-C-hydroxycarbonimidoyl]-2-{[5,10-dihydroxy-8,8-dimethyl-6-(3-methylbut-2-en-1-yl)-2-oxo-2H,8H,9H,10H-pyrano[2,3-h]chromen-9-yl]sulfanyl}ethyl}-C-hydroxycarbonimidoyl)butanoic acid
5-hydroxy-8-(hydroxymethyl)-8-methyl-6-(3-methylbut-2-en-1-yl)-2H,8H-pyrano[2,3-h]chromen-2-one = 3,4,5-trihydroxy-6-{[8-(hydroxymethyl)-8-methyl-6-(3-methylbut-2-en-1-yl)-2-oxo-2H,8H-pyrano[2,3-h]chromen-5-yl]oxy}oxane-2-carboxylic acid
5,7-dihydroxy-2-[4-hydroxy-3-(4-hydroxy-3-methylbut-2-en-1-yl)-5-(3-methylbut-2-en-1-yl)phenyl]-4H-chromen-4-one = 3,4,5-trihydroxy-6-({5-hydroxy-2-[4-hydroxy-3-(4-hydroxy-3-methylbut-2-en-1-yl)-5-(3-methylbut-2-en-1-yl)phenyl]-4-oxo-4H-chromen-7-yl}oxy)oxane-2-carboxylic acid
5,7-dihydroxy-2-[4-hydroxy-3-(4-hydroxy-3-methylbut-2-en-1-yl)-5-(3-methylbut-2-en-1-yl)phenyl]-4H-chromen-4-one = 3,4,5-trihydroxy-6-({7-hydroxy-2-[4-hydroxy-3-(4-hydroxy-3-methylbut-2-en-1-yl)-5-(3-methylbut-2-en-1-yl)phenyl]-4-oxo-4H-chromen-5-yl}oxy)oxane-2-carboxylic acid
5,7-dihydroxy-2-[4-hydroxy-3-(4-hydroxy-3-methylbut-2-en-1-yl)-5-(3-methylbut-2-en-1-yl)phenyl]-4H-chromen-4-one = 6-[4-(5,7-dihydroxy-4-oxo-4H-chromen-2-yl)-2-(4-hydroxy-3-methylbut-2-en-1-yl)-6-(3-methylbut-2-en-1-yl)phenoxy]-3,4,5-trihydroxyoxane-2-carboxylic acid
5,7-dihydroxy-2-[4-hydroxy-3-(4-hydroxy-3-methylbut-2-en-1-yl)-5-(3-methylbut-2-en-1-yl)phenyl]-4H-chromen-4-one = ({4-[5-(5,7-dihydroxy-4-oxo-4H-chromen-2-yl)-2-hydroxy-3-(3-methylbut-2-en-1-yl)phenyl]-2-methylbut-2-en-1-yl}oxy)sulfonic acid
5,7-dihydroxy-2-{4-hydroxy-3-[(2E)-4-hydroxy-3-methylbut-2-en-1-yl]-5-(3-methylbut-2-en-1-yl)phenyl}-4H-chromen-4-one = 3,4,5-trihydroxy-6-[(5-hydroxy-2-{4-hydroxy-3-[(2E)-4-hydroxy-3-methylbut-2-en-1-yl]-5-(3-methylbut-2-en-1-yl)phenyl}-4-oxo-4H-chromen-7-yl)oxy]oxane-2-carboxylic acid
5,7-dihydroxy-2-{4-hydroxy-3-[(2E)-4-hydroxy-3-methylbut-2-en-1-yl]-5-(3-methylbut-2-en-1-yl)phenyl}-4H-chromen-4-one = 3,4,5-trihydroxy-6-[(7-hydroxy-2-{4-hydroxy-3-[(2E)-4-hydroxy-3-methylbut-2-en-1-yl]-5-(3-methylbut-2-en-1-yl)phenyl}-4-oxo-4H-chromen-5-yl)oxy]oxane-2-carboxylic acid
5,7-dihydroxy-2-{4-hydroxy-3-[(2E)-4-hydroxy-3-methylbut-2-en-1-yl]-5-(3-methylbut-2-en-1-yl)phenyl}-4H-chromen-4-one = {[(2E)-4-[5-(5,7-dihydroxy-4-oxo-4H-chromen-2-yl)-2-hydroxy-3-(3-methylbut-2-en-1-yl)phenyl]-2-methylbut-2-en-1-yl]oxy}sulfonic acid
2-{3-[(3,3-dimethyloxiran-2-yl)methyl]-4-hydroxy-5-(3-methylbut-2-en-1-yl)phenyl}-5,7-dihydroxy-4H-chromen-4-one = 6-[(2-{3-[(3,3-dimethyloxiran-2-yl)methyl]-4-hydroxy-5-(3-methylbut-2-en-1-yl)phenyl}-5-hydroxy-4-oxo-4H-chromen-7-yl)oxy]-3,4,5-trihydroxyoxane-2-carboxylic acid
2-{3-[(3,3-dimethyloxiran-2-yl)methyl]-4-hydroxy-5-(3-methylbut-2-en-1-yl)phenyl}-5,7-dihydroxy-4H-chromen-4-one = 6-[(2-{3-[(3,3-dimethyloxiran-2-yl)methyl]-4-hydroxy-5-(3-methylbut-2-en-1-yl)phenyl}-7-hydroxy-4-oxo-4H-chromen-5-yl)oxy]-3,4,5-trihydroxyoxane-2-carboxylic acid
2-{3-[(3,3-dimethyloxiran-2-yl)methyl]-4-hydroxy-5-(3-methylbut-2-en-1-yl)phenyl}-5,7-dihydroxy-4H-chromen-4-one = 6-[4-(5,7-dihydroxy-4-oxo-4H-chromen-2-yl)-2-[(3,3-dimethyloxiran-2-yl)methyl]-6-(3-methylbut-2-en-1-yl)phenoxy]-3,4,5-trihydroxyoxane-2-carboxylic acid
4-[5-(2-hydroxy-1-methoxypropyl)-3-(hydroxymethyl)-7-methoxy-2,3-dihydro-1-benzofuran-2-yl]-2-methoxyphenol = 3,4,5-trihydroxy-6-{4-[5-(2-hydroxy-1-methoxypropyl)-3-(hydroxymethyl)-7-methoxy-2,3-dihydro-1-benzofuran-2-yl]-2-methoxyphenoxy}oxane-2-carboxylic acid
4-[5-(2-hydroxy-1-methoxypropyl)-3-(hydroxymethyl)-7-methoxy-2,3-dihydro-1-benzofuran-2-yl]-2-methoxyphenol = {4-[5-(2-hydroxy-1-methoxypropyl)-3-(hydroxymethyl)-7-methoxy-2,3-dihydro-1-benzofuran-2-yl]-2-methoxyphenyl}oxidanesulfonic acid
4-[5-(2-hydroxy-1-methoxypropyl)-3-(hydroxymethyl)-7-methoxy-2,3-dihydro-1-benzofuran-2-yl]-2-methoxyphenol = {[5-(2-hydroxy-1-methoxypropyl)-2-(4-hydroxy-3-methoxyphenyl)-7-methoxy-2,3-dihydro-1-benzofuran-3-yl]methoxy}sulfonic acid
4-[5-(2-hydroxy-1-methoxypropyl)-3-(hydroxymethyl)-7-methoxy-2,3-dihydro-1-benzofuran-2-yl]-2-methoxyphenol = ({1-[2-(4-hydroxy-3-methoxyphenyl)-3-(hydroxymethyl)-7-methoxy-2,3-dihydro-1-benzofuran-5-yl]-1-methoxypropan-2-yl}oxy)sulfonic acid
5-(2-hydroxy-1-methoxypropyl)-2-(4-hydroxy-3-methoxyphenyl)-7-methoxy-3-methyl-2,3-dihydro-1-benzofuran-3-ol = 3,4,5-trihydroxy-6-{4-[3-hydroxy-5-(2-hydroxy-1-methoxypropyl)-7-methoxy-3-methyl-2,3-dihydro-1-benzofuran-2-yl]-2-methoxyphenoxy}oxane-2-carboxylic acid
5-(2-hydroxy-1-methoxypropyl)-2-(4-hydroxy-3-methoxyphenyl)-7-methoxy-3-methyl-2,3-dihydro-1-benzofuran-3-ol = {4-[3-hydroxy-5-(2-hydroxy-1-methoxypropyl)-7-methoxy-3-methyl-2,3-dihydro-1-benzofuran-2-yl]-2-methoxyphenyl}oxidanesulfonic acid
5-(2-hydroxy-1-methoxypropyl)-2-(4-hydroxy-3-methoxyphenyl)-7-methoxy-3-methyl-2,3-dihydro-1-benzofuran-3-ol = ({1-[3-hydroxy-2-(4-hydroxy-3-methoxyphenyl)-7-methoxy-3-methyl-2,3-dihydro-1-benzofuran-5-yl]-1-methoxypropan-2-yl}oxy)sulfonic acid
5-(2-hydroxy-1-methoxypropyl)-2-(4-hydroxy-3-methoxyphenyl)-7-methoxy-3-methyl-2,3-dihydro-1-benzofuran-6-ol = 3,4,5-trihydroxy-6-{[5-(2-hydroxy-1-methoxypropyl)-2-(4-hydroxy-3-methoxyphenyl)-7-methoxy-3-methyl-2,3-dihydro-1-benzofuran-6-yl]oxy}oxane-2-carboxylic acid
5-(2-hydroxy-1-methoxypropyl)-2-(4-hydroxy-3-methoxyphenyl)-7-methoxy-3-methyl-2,3-dihydro-1-benzofuran-6-ol = 3,4,5-trihydroxy-6-{4-[6-hydroxy-5-(2-hydroxy-1-methoxypropyl)-7-methoxy-3-methyl-2,3-dihydro-1-benzofuran-2-yl]-2-methoxyphenoxy}oxane-2-carboxylic acid